Relations of Homo sapiens INPP4A in HumanCyc, through Pathway Commons
Pathway Commons derived these pairs by rule from the database's reactions. Any PMIDs belong to those reactions, and may not test the pair.

INPP4A catalyses a step that follows the step catalysed by INPP1 [PMID 7608176, 8132601, 8390685, 9295334]; INPP5A [PMID 8132601, 8383126]; INPP5J [PMID 1718960, 7608176, 7721860, 7761412, 8132601, 8723348 and 17 more]; PIK3C2A [PMID 7608176, 7624799, 8132601, 9113989, 9286278, 9295334 and 14 more]; PIK3C2B [PMID 7608176, 7624799, 8132601, 9113989, 9286278, 9295334 and 12 more]; PIK3C2G [PMID 7608176, 7624799, 8132601, 9113989, 9247130, 9286278 and 13 more]; PIK3R5 [PMID 7608176, 7624799, 8132601, 9113989, 9286278, 9295334 and 12 more]; PIK3R6 [PMID 7608176, 7624799, 8132601, 9113989, 9286278, 9295334 and 12 more].
INPP4A catalyses a step that precedes the step catalysed by BPNT2 [PMID 8132601]; IMPA1 [PMID 7608176, 8132601, 9295334, 17068342]; IMPA2 [PMID 7608176, 8132601, 9295334, 17068342]; PIKFYVE [PMID 7608176, 8132601, 9295334, 10419465, 11706043, 15716355 and 3 more].
INPP4A controls consumption of 1D-myo-inositol 1,3,4-trisphosphate(6-) [PMID 7608176, 8132601, 9295334]; 1D-myo-inositol 3,4-biphosphate(4-) [PMID 8132601].
INPP4A controls production of 1D-myo-inositol 1,3-biphosphate(4-) [PMID 8132601]; 1D-myo-inositol 3-phosphate(2-) [PMID 8132601].